GM3-NMe
KEGG glycan G01968
Also called: (Gal)1 (Glc)1 (Neu5Ac1NMe)1 (Cer)1

Properties:
- Composition: (Gal)1 (Glc)1 (Neu5Ac1NMe)1 (Cer)1
